Pheromone response pathway in yeast and summary of epistatic interactions with STE4 and STE11
Transdominant genetic analysis of a growth control pathway. Giordano Caponigro, et al. Proc Natl Acad Sci U S A. 1998 Jun 23;95(13):7508-7513. PMC22667, F1

Automatic matches of the figure's words to Homo sapiens gene names (unchecked): CDC42, FAR1, CLN3
